Organism: Homo sapiens
Source: DisGeNet, disease

Members (6):
- ABCA4, CNGB3, LCA5, LRAT, RPE65, SPATA7

Category: Retinal Dystrophy, Early Onset Severe